3'-oxomethylisoeugenol
Homo sapiens, Comparative Toxicogenomics Database, MeSH C000614725

3'-oxomethylisoeugenol results in increased phosphorylation of protein:
- ATM, ATR, CHEK1, TP53 (PMID 28818686)

3'-oxomethylisoeugenol results in increased activity of protein:
- CASP3 (PMID 28818686)

3'-oxomethylisoeugenol results in increased expression of protein:
- H2AX (PMID 26542539)

3'-oxomethylisoeugenol results in increased cleavage of protein:
- PARP1 (PMID 28818686)

Effects on cell and tissue processes:
- 3'-oxomethylisoeugenol affects the reaction [Camptothecin results in increased cellular response to DNA damage stimulus], in HT29 Cells (PMID 26542539)
- 3'-oxomethylisoeugenol results in increased cellular response to DNA damage stimulus, in HT29 Cells (PMID 26542539)
- 3'-oxomethylisoeugenol results in increased micronucleus organization, in HT29 Cells (PMID 26542539)
- 3'-oxomethylisoeugenol results in increased negative regulation of mitotic cell cycle, in HT29 Cells (PMID 28818686)
